OICR464
Homo sapiens, Comparative Toxicogenomics Database, MeSH C000604515

OICR464 results in decreased activity of protein:
- ERN1 (PMID 25164867)
